Candidate Homo sapiens genes, from OCR of the figure and alias matching: TWNK, SSB, ENDOG, MGME1

Caption: Proposed model of how hEndoG cleaves oxidatively damaged mtDNA to generate linear mtDNA intermediates under oxidative stress in the mtDNA degradation pathway. In healthy cells, mtDNA is replicated by the replisome comprising POLγ, TWNK, and SSB. Under oxidative stress, mtDNA replication is stalled by the presence of ROS-damaged mtDNA containing SSBs and oxidized bases (indicated by red dots). EndoG subsequently degrades these oxidatively damaged mitochondrial DNA molecules to generate linear DNA products. The fragmented linear DNA molecules are further degraded into mononucleotides by the mitochondrial DNA degradosome
Paper: Human Endonuclease
G Preferentially Cleaves Oxidatively
Damaged DNA. Wen-Ting Lu, et al. Biochemistry. 2026 Mar 19;65(9). PMC13151035, F6
Pathway figure: Proposed model of how hEndoG cleaves oxidatively damaged mtDNA to generate linear mtDNA intermediates under oxidative stress in the mtDNA degradation pathway
